Onalespib (USAN/INN)
KEGG drug D10719

Properties:
- Formula: C24H31N3O3
- Exact mass: 409.2365
- Mol weight: 409.5212

Efficacy:
- Antineoplastic, Hsp 90 inhibitor

Targets:
- HSP90

Pathways of the targets:
- PI3K-Akt signaling pathway (hsa04151)
- Estrogen signaling pathway (hsa04915)

Classification:
- Target-based classification of drugs > Not elsewhere classified > Signaling molecules > Chaperone and folding catalyst > HSP90

Comment:
- Chemical structure group: DG03099

Cross-references:
- CAS: 912999-49-6
- PubChem: 254741680
- ChEBI: 140592
- PDB-CCD: XJX[PDBj]
